MNXR115730: 12alpha-hydroxy-3-oxochol-4-en-24-oyl-CoA Delta6-oxidoreductase

Reaction: 12alpha-hydroxy-3-oxochola-4,6-dien-24-oyl-CoA (MNXM10103) + NADH (MNXM10) + H(+) (MNXM1) = 12alpha-hydroxy-3-oxochol-4-en-24-oyl-CoA (MNXM10104) + NAD(+) (MNXM8)
Mass and charge balanced.
Compounds:
- 12alpha-hydroxy-3-oxochola-4,6-dien-24-oyl-CoA (MNXM10103; chebi:132978), C45H64N7O19P3S, charge -4, SMILES C[C@H](CCC(=O)SCCNC(=O)CCNC(=O)[C@H](O)C(C)(C)COP(=O)([O-])OP(=O)([O-])OC[C@H]1O[C@@H](N2C=NC3=C2N=CN=C3N)[C@H](O)[C@@H]1OP(=O)([O-])[O-])[C@H]1CC[C@H]2[C@@H]3C=CC4=CC(=O)CC[C@]4(C)[C@H]3C[C@H](O)[C@]12C
- NADH (MNXM10; chebi:57945), C21H27N7O14P2, charge -2, SMILES NC(=O)C1=CN([C@@H]2O[C@H](COP(=O)([O-])OP(=O)([O-])OC[C@H]3O[C@@H](N4C=NC5=C4N=CN=C5N)[C@H](O)[C@@H]3O)[C@@H](O)[C@H]2O)C=CC1
- H(+) (MNXM1; mnx:PROTON), H, charge 1, SMILES [H+]
- 12alpha-hydroxy-3-oxochol-4-en-24-oyl-CoA (MNXM10104; chebi:140635), C45H66N7O19P3S, charge -4, SMILES C[C@H](CCC(=O)SCCNC(=O)CCNC(=O)[C@H](O)C(C)(C)COP(=O)([O-])OP(=O)([O-])OC[C@H]1O[C@@H](N2C=NC3=C2N=CN=C3N)[C@H](O)[C@@H]1OP(=O)([O-])[O-])[C@H]1CC[C@H]2[C@@H]3CCC4=CC(=O)CC[C@]4(C)[C@H]3C[C@H](O)[C@]12C
- NAD(+) (MNXM8; chebi:57540), C21H26N7O14P2, charge -1, SMILES NC(=O)C1=CC=C[N+]([C@@H]2O[C@H](COP(=O)([O-])OP(=O)([O-])OC[C@H]3O[C@@H](N4C=NC5=C4N=CN=C5N)[C@H](O)[C@@H]3O)[C@@H](O)[C@H]2O)=C1
EC numbers: 1.3.1.114 (3-dehydro-bile acid Delta(4,6)-reductase)

The same reaction in each source database:
- KEGG R12108 (12alpha-hydroxy-3-oxochol-4-en-24-oyl-CoA Delta6-oxidoreductase): 12alpha-Hydroxy-3-oxochol-4-en-24-oyl-CoA + NAD+ <=> 12alpha-Hydroxy-3-oxochola-4,6-dien-24-oyl-CoA + NADH + H+
- MetaCyc BADEL6OXRED-RXN: 12alpha-hydroxy-3-oxochol-4-en-24-oyl-CoA + NAD+ <= 12alpha-hydroxy-3-oxochol-4,6-dien-24-oyl-CoA + NADH + H+
- Rhea 56656: 12alpha-hydroxy-3-oxochol-4-en-24-oyl-CoA + NAD(+) = 12alpha-hydroxy-3-oxochola-4,6-dien-24-oyl-CoA + NADH + H(+)
- ModelSEED rxn19216 (BADEL6OXRED-RXN.c): NADH + H+ + 3-oxo-delta4,6-cholyl-CoA = NAD + 3-oxo-delta4-deoxycholyl-CoA
